ALPL: innate immunity interactions
Curated in InnateDB. Organism: Homo sapiens.

- MAP3K14 physically interacts with ALPL (physical interaction). anti tag coimmunoprecipitation, kidney cell line, PMID 15208311; coimmunoprecipitation, myeloblast, promyelocytic leukemia cell line, PMID 15208311; biochemical, PMID 15208311
- TRAF2 physically interacts with ALPL (physical interaction). coimmunoprecipitation, kidney cell line, PMID 15208311
- TRAF3 physically interacts with ALPL (physical interaction). anti tag coimmunoprecipitation, kidney cell line, PMID 15208311